Regulated entity: DYNC1H1
Type: protein
Organism: Homo sapiens
Identifier: Q14204
Protein name: Cytoplasmic dynein 1 heavy chain 1

Curated causal relations that act on it:
- INTS4 (Integrator complex subunit 4) up-regulates the quantity of DYNC1H1 (indirect).
  Evidence (PMID 23904267; Homo sapiens, HeLa cell): We propose a model in which nuclear localized Integrator complex, including ASUN, mediates 3′-end processing of snRNA, which in turn is required for normal processing of mRNA encoding a key regulator(s) of cytoplasmic dynein localization. When Integrator activity is compromised (e.g., by knockdown of an essential subunit), production of critical transcript(s) during interphase is impaired, leading to reduction of perinuclear dynein at G2/M.
- NDEL1 (Nuclear distribution protein nudE-like 1) up-regulates the activity of DYNC1H1 by binding.
  Evidence (PMID 11163259; Mus musculus, neuron): LIS1 specifically binds the P1 loop domain of CDHC, while NUDEL binds the C-terminal region as well as a distinct binding site in the P1 loop domain. LIS1 and NUDEL regulate CDHC localization and motor function. Reduction of LIS1 leads to mislocalization of NUDEL, CDHC, β-tubulin, and the Golgi complex
- PAFAH1B1 (Platelet-activating factor acetylhydrolase IB subunit beta) up-regulates the activity of DYNC1H1 by binding.
  Evidence (PMID 11163259; Mus musculus, neuron): We demonstrate that LIS1 directly interacts with the cytoplasmic dynein heavy chain (CDHC) and NUDEL. LIS1 specifically binds the P1 loop domain of CDHC, while NUDEL binds the C-terminal region as well as a distinct binding site in the P1 loop domain. LIS1 and NUDEL regulate CDHC localization and motor function. Reduction of LIS1 leads to mislocalization of NUDEL, CDHC, β-tubulin, and the Golgi complex